(3R)-hydroxy, 4-trans-undecenoyl-CoA (cpd31900) in ModelSEED biochemistry

formula C32H50N7O18P3S, charge -4, mass 945.764; SMILES CCCCCC/C=C/[C@@H](O)CC(=O)SCCNC(=O)CCNC(=O)[C@H](O)C(C)(C)COP(=O)([O-])OP(=O)([O-])OC[C@H]1O[C@@H](n2cnc3c(N)ncnc32)[C@H](O)[C@@H]1OP(=O)([O-])[O-]; InChIKey ANVRIWFXMMCUPH-QYZXFXBMSA-J

Synonyms: (3R)-hydroxy, 4E-undecenoyl-CoA

MetaCyc CPD-15662

Consumed in:
- (3R)-hydroxy, 4-trans-undecenoyl-CoA <=> H2O + 2-trans, 4-trans-undecadienoyl-CoA (rxn42114)
- NAD + (3R)-hydroxy, 4-trans-undecenoyl-CoA <=> NADH + H+ + 4-trans-3-oxo-undecenoyl-CoA (rxn48398)